Protein complexes predicted from mass spectrometry experiments, hu.MAP 3.0, confidence level 1 of 6 (1 is the highest)
Organism: Homo sapiens

Complex 03880.1: WDPCP, OSBPL9, FUZ, CPLANE2, OSBPL11, INTU
Complex 03881.1: SYCE3, PEX11B, CENPE, CAMSAP2, PKN1, SASS6, MAP3K15, KIFC3
Complex 03882.1: HNRNPA2B1, HNRNPD
Complex 03883.1: BACC1, HMGXB4
Complex 03884.1: ATXN7L3B, ATXN7L1
Complex 03885.1: SLC12A8, C5AR1, TTC39A, PAQR7, XKR8
Complex 03886.1: MAP4K2, NAA30, NAA35, NAA38, RTKN, ISYNA1
Complex 03887.1: NECAB2, NECAB1, RNF138
Complex 03888.1: CRP, ST8SIA6, C1GALT1
Complex 03889.1: CDK16, CDK17
Complex 03890.1: MISO1, RHOT1, APH1A
Complex 03891.1: SYNGR4, GULP1
Complex 03892.1: CREG1, NT5C1A
Complex 03893.1: AGPAT2, SLC39A6, NCLN, AUP1
Complex 03894.1: GSPT1, FEN1, ETF1
Complex 03895.1: C2CD4B, ADAMTS13, PDGFC
Complex 03896.1: EIPR1, VPS53, VPS52, VPS50, VPS54, VPS51, GINS2
Complex 03897.1: TSN, NEUROD4
Complex 03898.1: VAC14, MAVS, FIG4, OSBPL1A, PIKFYVE
Complex 03899.1: SET, FAM111B
Complex 03900.1: DEAF1, CEP55, BSPRY, RNF135
Complex 03901.1: METTL15, RBFA
Complex 03902.1: YJEFN3, EID2B, MAGEE1
Complex 03903.1: IMPG1, USP49
Complex 03904.1: PLAT, SERPINF2
Complex 03905.1: MTA2, MBD3, CHD3, CHD4, GATAD2A, CHD5, HDAC2, MTA3, SALL4, ZMYND8
Complex 03906.1: PEPD, CD40
Complex 03907.1: TPST1, HTRA3, SCGB2A2, NOMO2, B4GALNT3, BRINP3, ADAMTS17, ADAMTS19, SEMA4D, NXPE3
Complex 03908.1: PKD1L2, KIAA1191
Complex 03909.1: VNN2, ACADVL
Complex 03910.1: ASPRV1, S100A16, S100A14
Complex 03911.1: UBR5, HUWE1
Complex 03912.1: SDHD, DHODH, TMEM95, SDHC
Complex 03913.1: CD3G, HKDC1
Complex 03914.1: TNFSF13, FASTKD3
Complex 03915.1: SEC14L2, SEC14L4, SEC14L3
Complex 03916.1: PGP, IDI1
Complex 03917.1: FABP4, RNF6
Complex 03918.1: P3H1, VPS37D, P3H2, TOR4A
Complex 03919.1: CLDN20, ACTA1, ELOVL3
